A compound

[Properties]
  Formula: C12H9O. Na
  Exact mass: 192.0551
  Mol weight: 192.19

Name of this compound: Sodium ortho-phenylphenate
KEGG compound C19298

[Cross-references]
  CAS: 132-27-4
  PubChem: 124489970
